Protoporphyrin-IX biosynthesis in Desulfosudis oleivorans (strain DSM 6200 / JCM 39069 / Hxd3) (Desulfococcus oleovorans)

Class: Porphyrin-containing compound metabolism

Sub-pathway: 5-aminolevulinate from L-glutamyl-tRNA(Glu)
Step 2 of 2: Glutamate-1-semialdehyde 2,1-aminomutase, gene hemL (Dole_1545), UniProt A8ZZU9, EC 5.4.3.8
  (S)-4-amino-5-oxopentanoate = 5-aminolevulinate [RHEA:14265]
  Cofactors: pyridoxal 5'-phosphate
  Location: Cytoplasm
  Evidence for the pathway: by sequence model

Sub-pathway: coproporphyrinogen-III from 5-aminolevulinate
Step 2 of 4: Porphobilinogen deaminase, gene hemC (Dole_0963), UniProt A8ZWG5, EC 2.5.1.61
  4 porphobilinogen + H2O = hydroxymethylbilane + 4 NH4(+) [RHEA:13185]
  Cofactors: dipyrromethane
  Evidence for the pathway: by sequence model
